TLR4: pathway-derived functional interactions
Reactome functional interaction network. Organism: Homo sapiens.

- TLR4 acts on [activation, same complex, shared input] CHUK, IKBKB, IKBKG, IRAK1.
- TLR4 acts on [activation] RHOA, SNAP23.
- TLR4 acts on and is acted on by [catalysis, shared input] RPS27A, UBA52, UBB, UBC.
- TLR4 inhibits (-) [inhibition, same complex, shared input] CASP8, FADD, RIPK1, TRAF3, TRAF6.
- TLR4 is acted on by [activation, same complex, shared input] CD14.
- TLR4 is acted on by [activation] PLCG2.
- TLR4 is acted on by [catalysis] BIRC2, BIRC3, UBE2D1, UBE2D2, UBE2D3.
- TLR4 is acted on by [expression control] EP300, ETS1, GATA2, JUN, POU2F1, SPI1, TCF12.
- TLR4 is functionally linked, without direction, to [same complex, same reaction, shared input] OPTN, RIPK3, SARM1.
- TLR4 is functionally linked, without direction, to [same complex, shared input] APOB, BGN, BTK, CD36, FGA, FGB, FGG, HMGB1, HSPD1, IKBKE, IRAK2, IRAK4, IRF3, IRF7, LY96, MAP3K7, MYD88, S100A1, S100A8, S100A9, SFTPA1, TAB1, TAB2, TAB3, TANK, TBK1, TICAM1, TICAM2, TIRAP.
- TLR4 is functionally linked, without direction, to [same complex] TLR6.
- TLR4 is inhibited by (-) [inhibition] CD180, IRAK3, LY86, PTPN11, SIGIRR, SOCS1.